# BCL2 homology region 3 (BH3) only
Organism: Homo sapiens
Source: HGNC, mainclass

Members (11):
- BAD, BBC3, BCL2L11, BID, BIK, BMF, BNIP1, BNIP3, HRK, PMAIP1, RTL10